Type: protein
Organism: Homo sapiens

Curated causal relations that act on it:
CDK1 (Cyclin-dependent kinase 1) up-regulates [this protein] by phosphorylation at Thr375 (AQNEATStPHRIRRK), Ser258 (TSCASLDsPGRIKRK), Ser273 (VAFSEITsPSKRSQP).
  Evidence (PMID 11931757; Homo sapiens): Horc1p contains three (s/t)px(k/r) consensus sites for cdk phosphorylation (ser258, ser273, and thr375). These data combined strongly suggest that skp2 promotes horc1p turnover and that the n-terminal domain of horc1p, containing most of the phosphorylation sites and overlapping with one of the skp2-interacting domains, is a regulatory element for horc1p stability.

Regulated entity: ORC1
Identifier: Q13415
Protein name: Origin recognition complex subunit 1